Organism: Ruegeria pomeroyi (strain ATCC 700808 / DSM 15171 / DSS-3) (Silicibacter pomeroyi)

Member: Thiazole synthase, gene thiG (SPO0047), UniProt Q5LWJ1, EC 2.8.1.10
  [ThiS sulfur-carrier protein]-C-terminal-Gly-aminoethanethioate + 2-iminoacetate + 1-deoxy-D-xylulose 5-phosphate = [ThiS sulfur-carrier protein]-C-terminal Gly-Gly + 2-[(2R,5Z)-2-carboxy-4-methylthiazol-5(2H)-ylidene]ethyl phosphate + 2 H2O + H(+) [RHEA:26297]
  Location: Cytoplasm
  Function: Catalyzes the rearrangement of 1-deoxy-D-xylulose 5-phosphate (DXP) to produce the thiazole phosphate moiety of thiamine. Sulfur is provided by the thiocarboxylate moiety of the carrier protein ThiS. In vitro, sulfur can be provided by H(2)S.
  Evidence for the pathway: by sequence model

Pathway: thiamine diphosphate biosynthesis (cofactor biosynthesis) in Ruegeria pomeroyi (strain ATCC 700808 / DSM 15171 / DSS-3) (Silicibacter pomeroyi).
